Tmem126b (MGI:MGI:1915722)
GO-CAM causal activity model. Organism: Mus musculus.

Annotated activities:
- Tmem126b acts causally upstream of or within response to food [mutant phenotype: PMID 31178133]
- Tmem126b acts causally upstream of or within mitochondrion organization (occurs in cellular_component; occurs in heart) [RNAi: PMID 31178133]
- Tmem126b has no recorded molecular function [no data found: GO_REF:0000015]